SynGO synapse annotation of Chrna1
GO-CAM causal activity model. Organism: Mus musculus.
Rationale: Fig.1 " Autoradiograph of a portion of an endplate labeled with 3H-alpha-bungarotoxin. Typically, the grains are distributed over the postjunctional folds" In muscle, alpha-bungarotoxin is a marker of the muscle type nAChR that consists of the α1β1εδ subunits in adult tissue and of the α1β1γδ subunits during fetal development (see attached review in the Additional literature section). 3H-alpha-bungarotoxin is regarded as a marker of all muscle type nAChR subunits.. Experimental description: "The Ultrastructural Localization and Quantitation of Cholinergic Receptors at the Mouse Motor Endplate "
Gene products: Chrna1

Annotated activities:
1. activity of Chrna1 [electron microscopy, immunodetection assay: PMID 4781450]
   occurs in: postsynaptic specialization membrane (part of neuromuscular junction) [PMID 4781450]